Reaction: 3 S-Adenosyl-L-methionine <-> 3 5'-Deoxy-5'-(methylthio)adenosine + Nicotianamine (SABIO-RK)